Organism: Homo sapiens
Source: CORUM
Cell line: CHO cells
Purification: coimmunoprecipitation
Reference: PMID 27456980

Subunits (2):
- ABCD4 (ATP binding cassette subfamily D member 4): Lysosomal cobalamin transporter ABCD4
- LMBRD1 (LMBR1 domain containing 1): Lysosomal cobalamin transport escort protein LMBD1

Complex: ABCD4-LMBRD1 complex
Functions: cobalamin transport
